Molecular Effects of Doxycycline Treatment on Pterygium as Revealed by Massive Transcriptome Sequencing
Molecular Effects of Doxycycline Treatment on Pterygium as Revealed by Massive Transcriptome Sequencing. Ignacio M. Larráyoz, et al. PLoS One. 2012;7(6):e39359. PMC3378547, F5

Proteins are translocated directly from the ribosome into the ER and protein folding takes place with the help of specific chaperones. If folding is correct, the proteins follow their path to the Golgi complex and the secretory pathway. If misfolded proteins accumulate in the ER lumen, the UPR can be triggered and signals will be sent to the nucleus and apoptosis could be induced through CHOP. All the proteins represented in the cartoon are significantly upregulated by doxycycline treatment.

Automatic matches of the figure's words to Homo sapiens gene names (unchecked): SEC61A1, STT3A, SSR2, SRPRB, RPN1, DAD1, GMPPB, PPIB, GLT8D2, ALG2, PDIA4, PDIA6, PDIA5, SIL1, DNAJB11, HYOU1, EDEM1, ATF6, VCP, SEL1L, HERPUD1, WFS1, XBP1, ATF4
